Organism: Escherichia coli (strain K12)

Member: Phosphate acyltransferase, gene plsX (b1090), UniProt P27247, EC 2.3.1.274
  a fatty acyl-[ACP] + phosphate = an acyl phosphate + holo-[ACP] [RHEA:42292]
  Location: Cytoplasm
  Function: Catalyzes the reversible formation of acyl-phosphate (acyl-PO(4)) from acyl-[acyl-carrier-protein] (acyl-ACP). This enzyme utilizes acyl-ACP as fatty acyl donor, but not acyl-CoA.
  Evidence for the pathway: by sequence model
Member: Probable glycerol-3-phosphate acyltransferase, gene plsY (b3059), UniProt P60782, EC 2.3.1.15, 2.3.1.n5
  sn-glycerol 3-phosphate + an acyl-CoA = a 1-acyl-sn-glycero-3-phosphate + CoA [RHEA:15325] PMID:16949372
  a fatty acyl-[ACP] + sn-glycerol 3-phosphate = a 1-acyl-sn-glycero-3-phosphate + holo-[ACP] [RHEA:42300] PMID:16949372
  Location: Cell inner membrane; Multi-pass membrane protein
  Function: Catalyzes the transfer of an acyl group from acyl-ACP to glycerol-3-phosphate (G3P) to form lysophosphatidic acid (LPA). This enzyme can also utilize acyl-CoA as fatty acyl donor, but not acyl-PO(4) (Probable).

Pathway: phospholipid metabolism (lipid metabolism) in Escherichia coli (strain K12).
